Proposed biosynthetic pathway of holomycin
Dithiolopyrrolone Natural Products: Isolation, Synthesis and Biosynthesis. Zhiwei Qin, et al. Mar Drugs. 2013 Oct;11(10):3970-3997. PMC3826145, SF8
